EIF4E: pathway-derived functional interactions
Reactome functional interaction network. Organism: Homo sapiens.

EIF4E is acted on by [activation, shared input] EIF5.
EIF4E is acted on by [activation] AAAS, CASP1, CASP10, CASP3, CASP5, CASP6, CASP7, CASPASE-9C, MAPK11, MAPK14, MKNK1, NDC1, NUP107, NUP133, NUP153, NUP155, NUP160, NUP188, NUP205, NUP210, NUP214, NUP35, NUP37, NUP42, NUP43, NUP50, NUP54, NUP58, NUP62, NUP85, NUP88, NUP93, NUP98, POM121, POM121C, RAE1, RANBP2, RPS6KB1, SEC13, SEH1L, TPR, YWHAB.
EIF4E is acted on by [catalysis, same complex, shared input] CNOT1, CNOT10, CNOT11, CNOT2, CNOT3, CNOT4, CNOT6, CNOT6L, CNOT7, CNOT9, EIF4A1, EIF4A2, TNKS1BP1.
EIF4E is acted on by [catalysis] CNOT8, PAN2, PAN3, PARN, TUT4, TUT7.
EIF4E is functionally linked, without direction, to [activation, catalysis, inhibition] LAMTOR1, LAMTOR2, LAMTOR3, LAMTOR4, LAMTOR5, MLST8, MTOR, RHEB, RPTOR, RRAGA, RRAGB, RRAGC, RRAGD, SLC38A9.
EIF4E is functionally linked, without direction, to [activation, inhibition] AKT1S1.
EIF4E is functionally linked, without direction, to [same complex, same reaction, shared input] EIF2S1.
EIF4E is functionally linked, without direction, to [same complex, shared input] AAG1, BTG4, DIS3L2, EIF1AX, EIF2S2, EIF2S3, EIF2S3B, EIF3A, EIF3B, EIF3C, EIF3D, EIF3E, EIF3F, EIF3G, EIF3H, EIF3I, EIF3J, EIF3K, EIF3L, EIF3M, EIF4B, EIF4EBP1, EIF4G1, EIF4H, FAU, PABPC1, PABPN1, PABPN1L, PTBP1, RPL13A, RPS10, RPS11, RPS12, RPS13, RPS14, RPS15, RPS15A, RPS16, RPS17, RPS18, RPS19, RPS2, RPS20, RPS21, RPS23, RPS24, RPS25, RPS26, RPS27, RPS27A, RPS28, RPS29, RPS3, RPS3A, RPS4X, RPS4Y1, RPS5, RPS6, RPS7, RPS8, RPS9, RPSA, SLBP.
EIF4E is functionally linked, without direction, to [same complex] EIF4A3, EIF4G2, EIF4G3, PAIP1, PSMC4.
EIF4E is functionally linked, without direction, to [same reaction] CASP2, EIF1.
EIF4E is functionally linked, without direction, to [shared input] ALYREF, ARIH1, EIF4E2, HERC5, ISG15, NXF1, UBE2L6.
EIF4E is inhibited by (-) [inhibition] FKBP1A.